Organism: Bacillus cereus (strain ATCC 10987 / NRS 248)

Member: S-adenosylmethionine:tRNA ribosyltransferase-isomerase, gene queA (BCE_4503), UniProt Q730B3, EC 2.4.99.17
  7-aminomethyl-7-carbaguanosine(34) in tRNA + S-adenosyl-L-methionine = epoxyqueuosine(34) in tRNA + adenine + L-methionine + 2 H(+) [RHEA:32155]
  Location: Cytoplasm
  Evidence for the pathway: by sequence model
Member: NADPH-dependent 7-cyano-7-deazaguanine reductase, gene queF (BCE_1461), UniProt Q73BF7, EC 1.7.1.13
  7-aminomethyl-7-carbaguanine + 2 NADP(+) = 7-cyano-7-carbaguanine + 2 NADPH + 3 H(+) [RHEA:13409]
  Location: Cytoplasm
  Function: Catalyzes the NADPH-dependent reduction of 7-cyano-7-deazaguanine (preQ0) to 7-aminomethyl-7-deazaguanine (preQ1).
  Evidence for the pathway: by sequence model
Member: Queuine tRNA-ribosyltransferase, gene tgt (BCE_4502), UniProt Q730B4, EC 2.4.2.29
  7-aminomethyl-7-carbaguanine + guanosine(34) in tRNA = 7-aminomethyl-7-carbaguanosine(34) in tRNA + guanine [RHEA:24104]
  Cofactors: Zn(2+)
  Evidence for the pathway: by sequence model

Pathway: tRNA-queuosine biosynthesis (trna modification) in Bacillus cereus (strain ATCC 10987 / NRS 248).
